Reaction: H2O + 2-Chloro-4-(N-ethylamino)-6-hydroxy-1,3,5-triazine <-> Cl- + 2,4-Dihydroxy-6-(N'-ethyl)amino-1,3,5-triazine (SABIO-RK)
MetaNetX Reaction: MNXR141540

Pseudomonas sp.: hydroxydechloroatrazine ethylaminohydrolase (EC 3.5.4.43), atzB (P95442). Source: Hydroxyatrazine N-ethylaminohydrolase (AtzB): an amidohydrolase superfamily enzyme catalyzing deamination and dechlorination (PMID 17660279).
  - H2O + 2-Chloro-4-(N-ethylamino)-6-hydroxy-1,3,5-triazine => Cl- + 2,4-Dihydroxy-6-(N'-ethyl)amino-1,3,5-triazine; rate law Michaelis-Menten; recombinant; pH 7, 23 °C; kcat/Km(2-Chloro-4-(N-ethylamino)-6-hydroxy-1,3,5-triazine) 7000 ± 1000 M^-1 s^-1, concentration(2-Chloro-4-(N-ethylamino)-6-hydroxy-1,3,5-triazine) 0 to 0.0001 M, Km(2-Chloro-4-(N-ethylamino)-6-hydroxy-1,3,5-triazine) 0.00023 ± 2e-05 M, kcat 1.6 ± 0.1 s^-1